UMP biosynthesis via salvage pathway in Nitratidesulfovibrio vulgaris (strain DSM 19637 / Miyazaki F) (Desulfovibrio vulgaris)

Class: Pyrimidine metabolism

Sub-pathway: UMP from uracil
Step 1 of 1: Uracil phosphoribosyltransferase, gene upp (DvMF_0911), UniProt B8DP34, EC 2.4.2.9
  UMP + diphosphate = 5-phospho-alpha-D-ribose 1-diphosphate + uracil [RHEA:13017]
  Cofactors: Mg(2+)
  Regulation: Allosterically activated by GTP.
  Function: Catalyzes the conversion of uracil and 5-phospho-alpha-D-ribose 1-diphosphate (PRPP) to UMP and diphosphate.
  Evidence for the pathway: by sequence model
